Proposed mechanism by which cholesterol promotes breast cancer cell growth and migration via the ERRAlpha-PGC-1A pathway and how statins (cholesterol lowering drug) may inhibit this effect
Cholesterol as an Endogenous Ligand of ERRα Promotes ERRα-Mediated Cellular Proliferation and Metabolic Target Gene Expression in Breast Cancer Cells. Faegheh Ghanbari, et al. Cells. 2020 Aug;9(8):1765. PMC7463712, F7

Schematic representation of the proposed mechanism by which cholesterol promotes breast cancer cell growth and migration via the ERRα-PGC-1α pathway and how statins (cholesterol lowering drug) may inhibit this effect. The proposed scheme depicts that cholesterol binds to ERRα and changes its conformation, which causes an increase in recruitment of PGC-1α and as a result induces transcription of the metabolic target genes of ERRα and increases breast cancer cell growth and migration. However, statins, drugs tthat inhibit HMG-CoA reductase, possibly lower cholesterol levels and as a result decrease breast cancer cell progression.
